Pathway figure: Model of the Metabolic Pathway for GMP Degradation in A
Paper: Plant Purine Nucleoside Catabolism Employs a Guanosine Deaminase Required for the Generation of Xanthosine in Arabidopsis. Kathleen Dahncke, et al. Plant Cell. 2013 Oct;25(10):4101-4109. PMC3877791, F6
Text mining of the figure suggests these Homo sapiens genes: EMP2, NT5C2, PPA1

Caption: Model of the Metabolic Pathway for GMP Degradation in A. thaliana.GMP is dephosphorylated by a so far unknown phosphatase (PPase) to guanosine, which is either deaminated to xanthosine by or salvaged into nucleotides and nucleic acids. The hydrolysis of xanthosine to xanthine and Rib is catalyzed by NSH1 possibly with the participation of NSH2. In general, xanthosine and xanthine cannot be salvaged and are destined for degradation via purine ring catabolism (gray shaded area). Neither nor inosine gives rise to xanthosine in vivo.
